# transmembrane protein 104
KEGG ortholog K28768
Symbol: TMEM104, SLC38A12

## Genes in model organisms
- Homo sapiens (human): SLC38A12
- Drosophila melanogaster (fruit fly): CG5262
- Rattus norvegicus (rat): Slc38a12
